Adamts13 (MGI:MGI:2685556)
Organism: Mus musculus
Type: Gene Ontology causal activity model

Annotated activities:
- Adamts13 has endopeptidase activity [PMID 15136581, PMID 16200209]
- Adamts13 acts causally upstream of or within proteolysis [PMID 15136581]
Other statements:
- Adamts13 (located in extracellular region) [PMID 15136581]